Dihydroclavaminic acid
KEGG compound C06659
Also called: Dihydroclavaminate

Properties
Formula: C8H12N2O4
Exact mass: 200.0797
Mol weight: 200.19

Reactions
Proclavaminic acid + Oxygen + 2-Oxoglutarate <=> Dihydroclavaminic acid + CO2 + Succinate + H2O (R05468, EC 1.14.11.21)
Dihydroclavaminic acid + Oxygen + 2-Oxoglutarate <=> Clavaminic acid + Succinate + CO2 + H2O (R05469, EC 1.14.11.21)

Pathways
Clavulanic acid biosynthesis (map00331)
Metabolic pathways (map01100)
Biosynthesis of secondary metabolites (map01110)

Modules
Clavaminate biosynthesis, arginine + glyceraldehyde-3P => clavaminate (M00674)

Cross-references
PubChem: 8884
ChEBI: 15424
NIKKAJI: J2.374.459G
